Possible Homo sapiens genes, matched automatically to the figure's text: ACO2, FH, NFU1, BOLA1, BOLA3, ISCU, KEAP1, FES

Caption: Fumarate, accumulated upon FH loss, leads to a post translational modification of cysteine residues of a variety of proteins (violet hexagons) called succination. The chemical reaction between fumarate and reactive thiol residues of proteins is in depicted in the insert. Succination of KEAP1 causes the stabilisation and activation of the NRF2-mediated anti-oxidant response. One of the targets of NRF2 is Haem Oxygenase 1 (HMOX1), which is required for the haem biosynthesis and degradation pathway, an essential pathway for the survival of FH-deficient cells. Succination of Iron Responsive Element Binding Protein 2 (IRP2) inhibits the repressive function of this protein on the translation of ferritin. The subsequent increase in ferritin causes a drop in free intracellular iron. In parallel, ferritin promotes the expression of Forkhead box protein M1 (FOXM1), a pro-mitotic protein that supports cell growth. Succination of the Fe-S cluster proteins Nfu1, Bola and Iscu impairs the Fe-S clusters assembly required by the electron transport chain complex I, contributing to defects in mitochondrial respiration. The reduction of iron and the succination of key cysteine residues in its catalytic core also inactivates the TCA cycle enzyme Aconitase 2 (ACO2). In the nucleus, the succination of SWI/SNF complex protein SMARCC1 inactivates this complex, affecting gene expression and chromatin remodelling. Finally, GSH succination causes the depletion of glutathione (GSH) stores, increasing oxidative stress, and triggering senescence in primary FH-deficient cells. CI-V=electron transport chain complex I-V; KEAP1=Kelch Like ECH Associated Protein 1; Bola1-3=BolA Family Member 1-3ISCU= Iron-Sulfur Cluster Assembly Enzyme; NFU1=NFU1 Iron-Sulfur Cluster Scaffold; NRF2=Nuclear Factor, Erythroid 2 Like 2; SMARCC1=SWI/SNF Related, Matrix Associated, Actin Dependent Regulator Of Chromatin Subfamily C Member 1. GCLC: glutamate-cysteine ligase; NQO1: NADH quinone oxidase 1.
Paper: Fumarate hydratase in cancer: a multifaceted tumour suppressor. Christina Schmidt, et al. Semin Cell Dev Biol. ;98:15-25. PMC6974395, Figure 3
Pathway figure: Fumarate hydratase in cancer: a multifaceted tumour suppressor
